Organism: Polaromonas naphthalenivorans (strain CJ2)

Member: Glycogen synthase, gene glgA (Pnap_1107), UniProt A1VL96, EC 2.4.1.21
  [(1->4)-alpha-D-glucosyl](n) + ADP-alpha-D-glucose = [(1->4)-alpha-D-glucosyl](n+1) + ADP + H(+) [RHEA:18189]
  Function: Synthesizes alpha-1,4-glucan chains using ADP-glucose.
  Evidence for the pathway: by sequence model

Pathway: glycogen biosynthesis (glycan biosynthesis) in Polaromonas naphthalenivorans (strain CJ2).
